ZNF512B
Organism: Homo sapiens

Complexes listed under this subunit:
1. HT_DM_Cluster37: DUOXA1, DUOXA2, ZNF512B, CFAP97 [Compleat; PMID 22036573]